Compound: Tocainide
KEGG compound C07142

Properties
  Formula: C11H16N2O
  Exact mass: 192.1263
  Mol weight: 192.26

Comment
  Same as: D06172

Cross-references
  CAS: 41708-72-9
  PubChem: 9351
  ChEBI: 9611
  J-GLOBAL: J16.873D
